Diazinon
Xenopus laevis, Comparative Toxicogenomics Database, MeSH D003976

Diazinon results in increased activity of protein:
- THRB (PMID 28728110)
